Organism: Homo sapiens
Source: UniProt tissue, tissue

Members (12):
- NMUR1, NTRK2, PLA2G10, PLCH1, PRDM12, SCN10A, SCN11A, SCN4B, SEMA3A, SZT2, TAAR1, TRPV1

Category: Dorsal root ganglia